Organism: Shewanella woodyi (strain ATCC 51908 / MS32)

Member: S-adenosylmethionine:tRNA ribosyltransferase-isomerase, gene queA (Swoo_1755), UniProt B1KNG3, EC 2.4.99.17
  7-aminomethyl-7-carbaguanosine(34) in tRNA + S-adenosyl-L-methionine = epoxyqueuosine(34) in tRNA + adenine + L-methionine + 2 H(+) [RHEA:32155]
  Location: Cytoplasm
  Evidence for the pathway: by sequence model

Pathway: tRNA-queuosine biosynthesis (trna modification) in Shewanella woodyi (strain ATCC 51908 / MS32).
